Pathway figure: Schematic illustration of the involvement of c-Ski and TGFB signaling pathway in nurse cell formation
Paper: Trichinella spiralis: nurse cell formation with emphasis on analogy to muscle cell repair. Zhiliang Wu, et al. Parasit Vectors. 2008;1:27-27. PMC2538513, F4
Text mining of the figure suggests these Homo sapiens genes: SMAD2, SMAD4, SMAD3, SKI

Caption: Schematic illustration of the involvement of c-Ski and TGF-β signaling pathway in nurse cell formation. Binding of TGF-β by the type II receptor on the cell surface initiates a cascade of signaling events. Activated type I receptor phosphorylates Smad2 and Smad3 in the cytoplasm, which forms a complex with Smad4. The Smad2/3/4 complex moves to the nucleus and functionally collaborates with distinct transcription factors to turn on or off transcription of many TGF-β-responsive genes. C-Ski acts as a co-repressor to turn off the transcription, which results in the cell cycle arrest and transformation of Trichinella infected muscle cells. This figure referred the review by Shi and Massague [].
